PER1: pathway-derived functional interactions
Reactome functional interaction network. Organism: Homo sapiens.

PER1 acts on [catalysis, shared input] RPS27A, UBA52, UBB, UBC.
PER1 acts on and is acted on by [activation, catalysis, same complex, shared input] CLOCK.
PER1 inhibits (-) and is acted on by [activation, inhibition, same reaction] NR1D1.
PER1 is acted on by [activation, same complex, shared input] CSNK1E.
PER1 is acted on by [activation] CSNK2A1, CSNK2A2, CSNK2B.
PER1 is acted on by [catalysis] ADRM1, PSMA1, PSMA2, PSMA3, PSMA4, PSMA5, PSMA6, PSMA7, PSMB1, PSMB2, PSMB3, PSMB4, PSMB5, PSMB6, PSMB7, PSMC1, PSMC2, PSMC3, PSMC4, PSMC5, PSMC6, PSMD1, PSMD11, PSMD12, PSMD13, PSMD14, PSMD2, PSMD3, PSMD6, PSMD7, PSMD8, SEM1.
PER1 is acted on by [expression control] NR3C1.
PER1 is functionally linked, without direction, to [same complex, same reaction, shared input] BMAL1, CRY1, CRY2, PER2, TIMELESS.
PER1 is functionally linked, without direction, to [same complex, shared input] BTRC, CREBBP, CSNK1D, CUL1, FBXW11, KMT2A, NONO, PER3, RBX1, SKP1, WDR5.
PER1 is functionally linked, without direction, to [same reaction] DELEC1.
PER1 is inhibited by (-) [inhibition] PPP1CA, PPP1CB, PPP1CC.